Relations of Homo sapiens ZNF835 in Comparative Toxicogenomics Database, through Pathway Commons

ZNF835 is affected by 2-palmitoylglycerol [PMID 37199045]; 4,4'-sulfonyldiphenol [PMID 31601247]; Resveratrol [PMID 23557933]; acrylamide [PMID 32763439]; arsenite(3-) [PMID 23974009]; benzo[a]pyrene [PMID 27901495]; bisphenol A [PMID 31601247]; tebuconazole [PMID 30458266]; valproic acid [PMID 29154799].